Caption: Metabolic network of carbohydrates, proteins, lipids, and pigments in marine microalgae. The grey box denotes the carbohydrate biosynthesis pathway; the blue box denotes the protein biosynthesis pathway; the purple box denotes the lipid biosynthesis pathway; and the orange box denotes the pigment biosynthesis pathway. MEP, 2-C-methyl-D-erythritol-4-phosphate; MVA, mevalonic acid; CoA, coenzyme A; TCA: tricarboxylic acid.
Paper: Comprehensive Utilization of Marine Microalgae for Enhanced Co-Production of Multiple Compounds. Ruijuan Ma, et al. Mar Drugs. 2020 Sep;18(9):467. PMC7551828, F1
Pathway figure: Metabolic network of carbohydrates, proteins, lipids, and pigments in marine microalgae
